glycolate degradation II

Source: MetaCyc pathway diagram

Identifier: PWY-804

Processes:
1. 6 glycolate + H+ => 4 H2O + 2 succinate + 2 CO2 + acetate
